UMP biosynthesis via salvage pathway in Shouchella clausii (strain KSM-K16) (Alkalihalobacillus clausii)

Class: Pyrimidine metabolism

Sub-pathway: UMP from uracil
Step 1 of 1: Uracil phosphoribosyltransferase, gene upp (ABC3862), UniProt Q5WB67, EC 2.4.2.9
  UMP + diphosphate = 5-phospho-alpha-D-ribose 1-diphosphate + uracil [RHEA:13017]
  Cofactors: Mg(2+)
  Regulation: Allosterically activated by GTP.
  Evidence for the pathway: by sequence model
